isorhapontigenin
Homo sapiens, Comparative Toxicogenomics Database, MeSH C432307

Isorhapontigenin results in decreased expression of protein:
- CCND1, MKI67 (PMID 37619952)

Interactions in context:
- [sodium bichromate co-treated with isorhapontigenin] results in increased expression of CDH1 protein (PMID 37619952)
- [sodium bichromate co-treated with isorhapontigenin] inhibits the reaction [CTNNB1 protein modified form binds to NEDD9 protein] (PMID 37619952)
- [sodium bichromate co-treated with isorhapontigenin] results in decreased localization of CTNNB1 protein (PMID 37619952)
- [sodium bichromate co-treated with isorhapontigenin] results in decreased phosphorylation of CTNNB1 protein (PMID 37619952)
- [sodium bichromate co-treated with isorhapontigenin] results in decreased expression of DNMT1 protein (PMID 37619952)
- [sodium bichromate co-treated with isorhapontigenin] results in decreased expression of DNMT3A protein (PMID 37619952)
- [sodium bichromate co-treated with isorhapontigenin] results in decreased expression of DNMT3B protein (PMID 37619952)
- [sodium bichromate co-treated with isorhapontigenin] results in increased phosphorylation of GSK3B protein (PMID 37619952)
- isorhapontigenin inhibits the reaction [sodium bichromate results in decreased expression of MEG3] (PMID 37619952)
- [sodium bichromate co-treated with isorhapontigenin] results in decreased expression of and results in decreased localization of NEDD9 protein (PMID 37619952)
- [sodium bichromate co-treated with isorhapontigenin] results in decreased expression of NEDD9 mRNA (PMID 37619952)
- [sodium bichromate co-treated with isorhapontigenin] results in decreased expression of SNAI2 protein (PMID 37619952)

Effects on cell and tissue processes:
- NEDD9 protein promotes the reaction [[sodium bichromate co-treated with isorhapontigenin] results in increased negative regulation of cell migration], in Bronchi, Epithelial Cells, Cell Line (PMID 37619952)
- [sodium bichromate co-treated with isorhapontigenin] results in increased negative regulation of cell migration, in Bronchi, Epithelial Cells, Cell Line (PMID 37619952)
- isorhapontigenin results in increased negative regulation of cell population proliferation, in Bronchi, Epithelial Cells, Cell Line (PMID 37619952)
